JNJ-40068782
Type: synthetic organic

Targets:
mGlu2 receptor [GRM2] (allosteric modulator, positive; pEC50 6.8-7.8; human; PMID 23766542)
mGlu2 receptor [Grm2] (allosteric modulator, positive; pEC50 7.3; rat; PMID 23766542)